Complex: PPP4C-PPP4R2-Gemin3-Gemin4 complex
Species: Homo sapiens
Database: CORUM
Description: PPP4c is a member of the PPP family of protein phosphatases. PPP4 exists as high molecular mass complex of 450-600 kDa, and two putative regulatory subunits have been identified, R1 and R2. Protein phosphatase 4 interacts also with the Survival of Motor Neurons (SMN) complex and enhances the temporal localisation of snRNPs.
Functions: nucleus; protein dephosphorylation
Purification: anti tag coimmunoprecipitation
Reference: PMID 12668731

Subunits (4):
- DDX20 (DEAD-box helicase 20): Probable ATP-dependent RNA helicase DDX20
- GEMIN4 (gem nuclear organelle associated protein 4): Gem-associated protein 4
- PPP4C (protein phosphatase 4 catalytic subunit): Serine/threonine-protein phosphatase 4 catalytic subunit
- PPP4R2 (protein phosphatase 4 regulatory subunit 2): Serine/threonine-protein phosphatase 4 regulatory subunit 2
